A KEGG ortholog group

## Pathways
* MAPK signaling pathway - plant (map04016)

Name of this ortholog: defensin-like protein 16
KEGG ortholog K20727
Symbol: PDF1.2

## Genes in model organisms
* Arabidopsis thaliana (thale cress): LCR67, PDF1.3, PDF1.2b, PDF1.2, PDF1.2c

## References
* Penninckx IA et al. Pathogen-induced systemic activation of a plant defensin gene in Arabidopsis follows a salicylic acid-independent pathway. Plant Cell 8:2309-23 (1996) PMID:8989885
